Organism: Nitrobacter hamburgensis (strain DSM 10229 / NCIMB 13809 / X14)

Sub-pathway: succinate from succinyl-CoA (ligase route)
Step 1 of 1: Succinate--CoA ligase [ADP-forming] subunit beta, gene sucC (Nham_0544), UniProt Q1QQR3, EC 6.2.1.5
  succinyl-CoA + ADP + phosphate => succinate + ATP + CoA [RHEA:17661]
  succinyl-CoA + GDP + phosphate => GTP + succinate + CoA [RHEA:22120]
  Cofactors: Mg(2+)
  Evidence for the pathway: by sequence model

Pathway: tricarboxylic acid cycle (carbohydrate metabolism) in Nitrobacter hamburgensis (strain DSM 10229 / NCIMB 13809 / X14).
